The MNK1/2-eIF4E axis
The MNK1/2-eIF4E Axis as a Potential Therapeutic Target in Melanoma. Sathyen A. Prabhu, et al. Int J Mol Sci. 2020 Jun;21(11):4055. PMC7312468, F1

Schematic of the MNK1/2-eIF4E axis. The red stars on the NRAS, RAF, and NF1 indicate the three common subtypes of cutaneous melanoma. Mutations in BRAF result in the hyperactivation of the mitogen-activated protein kinase (MAPK) pathway while mutations in NRAS or NF1 result in the hyperactivation of both MAPK and phosphoinositide 3-kinase (PI3K) pathways. Activating mutations in c-KIT results in hyperactivation of Ras and downstream effector pathways. Signaling down the MAPK pathway results in the activation of MNK1/2 and signaling down the PI3K/Akt pathway results in the hyperphosphorylation of 4E-BP and the resultant release of eIF4E to associate with eIF4G. MNK1/2 bind to eIF4G and phosphorylate eIF4E at Ser209. This results in enhanced translation of certain mRNAs. MNK1 and MNK2 may also be phosphorylated by p38 through stress-mediated signals.

Candidate Homo sapiens genes, from OCR of the figure and alias matching: NRAS, NF1, PTEN, BRAF, MTOR, EIF4E
